Thiamine diphosphate biosynthesis in Saccharopolyspora erythraea (strain ATCC 11635 / DSM 40517 / JCM 4748 / NBRC 13426 / NCIMB 8594 / NRRL 2338)

Class: Cofactor biosynthesis

Sub-pathway: thiamine phosphate from 4-amino-2-methyl-5-diphosphomethylpyrimidine and 4-methyl-5-(2-phosphoethyl)-thiazole
Step 1 of 1: Thiamine-phosphate synthase, gene thiE (SACE_0505), UniProt A4F727, EC 2.5.1.3
  2-[(2R,5Z)-2-carboxy-4-methylthiazol-5(2H)-ylidene]ethyl phosphate + 4-amino-2-methyl-5-(diphosphooxymethyl)pyrimidine + 2 H(+) = thiamine phosphate + CO2 + diphosphate [RHEA:47844]
  2-(2-carboxy-4-methylthiazol-5-yl)ethyl phosphate + 4-amino-2-methyl-5-(diphosphooxymethyl)pyrimidine + 2 H(+) = thiamine phosphate + CO2 + diphosphate [RHEA:47848]
  4-methyl-5-(2-phosphooxyethyl)-thiazole + 4-amino-2-methyl-5-(diphosphooxymethyl)pyrimidine + H(+) = thiamine phosphate + diphosphate [RHEA:22328]
  Cofactors: Mg(2+)
  Function: Condenses 4-methyl-5-(beta-hydroxyethyl)thiazole monophosphate (THZ-P) and 2-methyl-4-amino-5-hydroxymethyl pyrimidine pyrophosphate (HMP-PP) to form thiamine monophosphate (TMP).
  Evidence for the pathway: by sequence model
